Cytochrome P450 2C19 (gene CYP2C19, UniProt P33261, HMDBP01038, locus 10q24); also called (R)-limonene 6-monooxygenase, (S)-limonene 6-monooxygenase, (S)-limonene 7-monooxygenase, CYPIIC17, CYPIIC19, Cytochrome P450-11A, Cytochrome P450-254C, Mephenytoin 4-hydroxylase

Organism: Homo sapiens
EC: 1.14.14.1, 1.14.14.53, 1.14.14.51, 1.14.14.52, 1.14.14.75
Location: Peripheral membrane protein; Peripheral membrane protein; Endoplasmic reticulum membrane; Microsome membrane
General function: Involved in monooxygenase activity
Specific function: Responsible for the metabolism of a number of therapeutic agents such as the anticonvulsant drug S-mephenytoin, omeprazole, proguanil, certain barbiturates, diazepam, propranolol, citalopram and imipramine.
Domains: p450 (PF00067)

Pathways:
Arachidonic acid metabolism (map00590); Carbamazepine Metabolism Pathway (SMP00634); Chemical carcinogenesis - DNA adducts (map05204); Citalopram Action Pathway (SMP00424); Citalopram Metabolism Pathway (SMP00627); Clomipramine Metabolism Pathway (SMP00639); Clopidogrel Action Pathway (SMP00260); Clopidogrel Metabolism Pathway (SMP00610); Cyclophosphamide Action Pathway (SMP00447); Cyclophosphamide Metabolism Pathway (SMP00604); Doxepin Metabolism Pathway (SMP00641); Drug metabolism - cytochrome P450 (map00982); Fluoxetine Action Pathway (SMP00426); Fluoxetine Metabolism Pathway (SMP00646); Ibuprofen Action Pathway (SMP00086); Ibuprofen Metabolism Pathway (SMP00590); Imipramine Action Pathway (SMP00422); Imipramine Metabolism Pathway (SMP00625); Linoleic acid metabolism (map00591); Metabolism of xenobiotics by cytochrome P450 (map00980); Methadone Action Pathway (SMP00408); Methadone Metabolism Pathway (SMP00624); Phenytoin (Antiarrhythmic) Action Pathway (SMP00327); Retinol metabolism (map00830); Serotonergic synapse (map04726); Venlafaxine Metabolism Pathway (SMP00636)

Associated metabolites:
Arachidonic acid; 15(S)-HPETE; 16(R)-HETE; 14,15-Epoxy-5,8,11-eicosatrienoic acid; 11,12-Epoxyeicosatrienoic acid; 8,9-Epoxyeicosatrienoic acid; 5,6-Epoxy-8,11,14-eicosatrienoic acid; 11H-14,15-EETA; 15H-11,12-EETA; 11,14,15-THETA; 11,12,15-THETA; Heme; NADP; NADPH; Finasteride; Omeprazole; Lansoprazole; Loratadine; Citalopram; Famotidine; Imipramine; Ranitidine; Rabeprazole; Topiramate; Sertraline; Pantoprazole; Perillyl alcohol; Androstenedione; Formic acid; Estrone; Estradiol (PMID 19934256); Testosterone (PMID 19934256); Linoleic acid; Parathion; Oxygen; Formaldehyde; Caffeine; all-trans-Retinoic acid; Paraxanthine; Valproic acid; Water; Testosterone sulfate; Hydrogen sulfide; (+)-Limonene; (-)-trans-Carveol; 19-Hydroxyandrost-4-ene-3,17-dione; 7a-Hydroxytestosterone; 19-Oxotestosterone; 6-Hydroxymelatonin; (-)-Limonene; 9,10-Epoxyoctadecenoic acid; 12,13-EpOME; Codeine; 19-Oxoandrost-4-ene-3,17-dione; 19-Hydroxytestosterone; 19(S)-HETE; Progesterone (PMID 19934256, 11259318); Ketoconazole; Melatonin (PMID 17003850, 19934256); Vitamin D3 (PMID 19934256); Fluvoxamine (PMID 8968657, 19934256); Nicotine (PMID 19934256); Bortezomib (PMID 19515014, 19934256); Fluconazole (PMID 16141567, 19934256); 7-Hydroxyticlopidine (PMID 19515014, 19934256); Torasemide (PMID 19934256); N-Desmethylcitalopram (PMID 11532381, 10774624, 19515014, 9890159, 19934256); N-Desmethyleletriptan (PMID 19515014); Nelfinavir (PMID 19515014, 19934256); Indinavir (PMID 19934256); Lovastatin (PMID 11523064); Temazepam (PMID 19934256); Oxiconazole (PMID 21177487); Benzatropine (PMID 19934256); 3',4'-Dihydrodiol (PMID 8806399, 19515014, 19934256, 11038165, 9014207); Sulfanilamide (PMID 19934256); Atomoxetine (PMID 19934256); Bupivacaine (PMID 19934256); Pentobarbital (PMID 19934256); 4-ene-Valproic acid (PMID 19934256); Methadone (PMID 19515014, 19934256); 5-Hydroxyomeprazole (PMID 18048485, 15258107, 16093273, 19515014, 19934256, 9353355); Diltiazem (PMID 11560871, 11038161); Trimethadione (PMID 19934256, 9879636); Clobazam (PMID 19934256); Aminoglutethimide (PMID 6765487); Meprobamate (PMID 19934256); Timolol (PMID 19934256); Carisoprodol (PMID 19934256); Sorafenib (PMID 21350850); Promazine 5-sulfoxide (PMID 19515014, 19934256); Teniposide; Chloramphenicol (PMID 19934256); Hydroxylansoprazole (PMID 19515014, 19934256); Meperidine (PMID 19934256, 15319333); Quinine (PMID 19934256); Tetrahydrocannabinol (PMID 19515014, 19934256); Zidovudine (PMID 19934256); Flutamide (PMID 19934256); Cimetidine (PMID 19934256); Haloperidol (PMID 19934256); Ritonavir (PMID 19934256); 4-Hydroxycyclophosphamide (PMID 19934256); Nortriptyline (PMID 19515014, 19934256, 9193876); Adinazolam (PMID 9600717, 19934256); Zafirlukast (PMID 19934256); Carbamazepine (PMID 19934256); Voriconazole (PMID 19515014, 19934256); 4'-Hydroxydiclofenac (PMID 19934256); Doxazosin (PMID 19934256); Cisapride (PMID 19934256); N-desmethylimatinib; Nicardipine (PMID 19934256); Efavirenz (PMID 19934256); Prednisone (PMID 19934256); O-Desmethylverapamil (D-702) (PMID 19934256); Nilutamide (PMID 19934256); 2-Hydroxychlorpropamide (PMID 19515014, 19934256); Aprepitant (PMID 15304427, 19934256); N-Desmethyltamoxifen (PMID 19515014, 15159443, 12124303, 19934256); E-3179 (PMID 19934256); Thioridazine (PMID 19934256); S-6-Hydroxywarfarin (PMID 19515014, 19934256); Amprenavir (PMID 19934256); Methazolamide (PMID 19934256); Delavirdine (PMID 19934256); Norethindrone (PMID 19934256); Trimipramine (PMID 19934256); Esomeprazole (PMID 19934256, 16961157); Pentamidine (PMID 21299635); Modafinil (PMID 19934256); Carbinoxamine (PMID 19934256); Tranylcypromine (PMID 18094038, 15049511, 19934256); Ethotoin (PMID 19934256); 2-Oxoclopidogrel (PMID 19515014, 19934256); Methimazole (PMID 19934256); Oxcarbazepine (PMID 19934256); Phenelzine (PMID 19934256); Primidone (PMID 19934256); 4-Hydroxypropofol (PMID 19934256); Phensuximide (PMID 19934256); Methylphenobarbital (PMID 19934256); Perphenazine (PMID 19934256); Terbinafine (PMID 19515014, 19934256); Ethanol (PMID 19934256); Zonisamide (PMID 19934256); Almotriptan (PMID 12642466); Tipranavir (PMID 20103582, 20147896); Aspirin (PMID 19934256); Felbamate (PMID 19934256); Isoniazid (PMID 19934256); Telmisartan (PMID 19934256); Desloratadine (PMID 19934256); Ramelteon (PMID 20478852); Formoterol (PMID 17627976, 10671910); Dopamine (PMID 19934256); Tioconazole (PMID 19934256); Glyburide (PMID 19515014, 19934256); Guanfacine (PMID 9396389, 6751332); Probenecid (PMID 19934256); N-Dealkylated tolterodine (PMID 19515014, 19934256); Selegiline (PMID 19934256); cis,trans-5'-Hydroxythalidomide (PMID 19515014, 19934256); Memantine (PMID 19934256); Rifampin (PMID 19934256); Praziquantel (PMID 19934256); Amoxicillin (PMID 19934256); Dimethyl sulfoxide (PMID 19934256); 6-Hydroxyfluvastatin (PMID 11523064); Rosuvastatin (PMID 19515014); Pimozide (PMID 19934256); Miconazole (PMID 19934256); 7-Hydroxygliclazide (PMID 19515014, 19934256); Tolbutamide (PMID 19515014, 19934256, 9578596); Bicalutamide (PMID 15509184); Proguanil (PMID 11501186, 19934256); Pioglitazone (PMID 19934256); Doxepin (PMID 12360109, 12180536, 19934256); Desipramine (PMID 19934256); Cilostazol (PMID 10702888); Moclobemide (PMID 19934256); Podofilox (PMID 19934256); 3-Dechloroethylifosfamide (PMID 10348794, 19934256); Dexfenfluramine (PMID 19934256); Clarithromycin (PMID 19934256); Saquinavir (PMID 19934256); Dexamethasone (PMID 19934256); Gemfibrozil (PMID 19934256); Clomipramine (PMID 19934256); Lapatinib (PMID 18803986, 19733976); Arformoterol (PMID 17627976, 10671910); Lumiracoxib (PMID 19515014, 19934256); Fosphenytoin (PMID 18367977, 19617466, 17375979); 3'-Hydroxyhexobarbital (PMID 19515014, 8004130, 19934256, 11996013); Troleandomycin (PMID 19934256); Acenocoumarol (PMID 19515014); N-Desmethylaminopyrine (PMID 19515014, 19934256); 3-Hydroxymethylantipyrine (PMID 19515014, 19934256); Flunitrazepam (PMID 19934256); Bromazepam (PMID 19934256); Clotiazepam (PMID 19934256); Quazepam (PMID 19934256); Lopinavir (PMID 19934256); Pipotiazine (PMID 20615392); 6-Hydroxymethyletoricoxib (PMID 19934256); Bifonazole (PMID 19934256); Trabectedin (PMID 19515014, 19934256); Methsuximide (PMID 19934256); Sitaxentan (PMID 12065350); Artemether (PMID 19934256, 18350255); Nilvadipine (PMID 19934256); Fospropofol (PMID 9771309); Fosaprepitant (PMID 18983233); (+)-trans-Carveol

Gene Ontology:
Biological process: steroid metabolic process; xenobiotic metabolic process; monoterpenoid metabolic process; heterocycle metabolic process; exogenous drug catabolic process; small molecule metabolic process
Cellular component: endoplasmic reticulum membrane
Function: cation binding; catalytic activity; binding; metal ion binding; transition metal ion binding; oxidoreductase activity; electron carrier activity; iron ion binding; monooxygenase activity; heme binding; ion binding
Molecular function: iron ion binding; (S)-limonene 7-monooxygenase activity; (S)-limonene 6-monooxygenase activity; (R)-limonene 6-monooxygenase activity; oxygen binding; electron carrier activity; steroid hydroxylase activity; heme binding
Process: metabolic process; oxidation reduction

References:
PMID 15164054, PMID 15469410, PMID 11950794, PMID 2009263, PMID 8095407, PMID 8215410, PMID 8195181, PMID 7969038, PMID 9103550, PMID 9732415, PMID 10022751, PMID 10411572, PMID 12464799, PMID 15499191, PMID 16141610